EC 3.2.1.153: fructan beta-(2,1)-fructosidase (BRENDA) (part 1 of 2)
KEGG pathways: Biosynthesis of secondary metabolites; Fructose and mannose metabolism; Galactose metabolism; Starch and sucrose metabolism
MetaCyc pathways: fructan degradation; sucrose degradation III (sucrose invertase); sucrose degradation V (sucrose alpha-glucosidase)

Protein:
- Cichorium intybus, Helianthus tuberosus [Verhaest 2004, Marx 1997, Verhaest 2005, Le Roy 2008, Kusch 2009a]
- 18 months old plants, natural outdoor condition (control), excised natural conditions, excised and intact plants at 5°C for 21 days; Vernonia herbacea [Portes 2008]
- L. var. foliosum cv. Flash; Cichorium intybus [De Roover 1999]
- cultivars PI 173438 (snow mold-resistant) and Valuevskaya (snow mold-susceptible), gene Wfh-sm3; Triticum aestivum [Kawakami 2012]
- cv. Morex; Hordeum vulgare [Henson 1998]
- cv. Pajero; Triticum aestivum [Van Den Ende 2003]
- cv. Tenshin; Allium cepa [Benkeblia 2005]
- cv. Weber Blue; Agave tequilana [Mellado-Mojica 2017]
- enzyme contains three activities that hydrolyze beta-2,6-glycosidic linkages faster than beta-2,1-glycosidic linkages and two activities hydrolyze beta-2,1-glycosidic linkages faster than beta-2,6-glycosidic linkages; Lolium rigidum [Bonnett 1995]
- var. foliosum cv. Flash; Cichorium intybus [Van den Ende 2001]
- varieties Kauz and Westonia; drought-resistant varieties Kauz and Westonia; Triticum aestivum [Zhang 2009]
- 1-FEH (A9JIF3); Vernonia herbacea [Asega 2011]
- 1-FEH (A9JIF3) (fragment, full-length cDNA of FEH gene of Vernonia herbacea, 2,074 bp, 582 amino acids; samples of sprouting induced plants taken at day 0 and 20, and of defoliated plants stored for one week at 5 degrees Celsius); Vernonia herbacea [Asega 2008]
- 1-feh IIa (Q93X60), Q9FNS9 (1-feh IIa (Q93X60): subspecies Cichorium intybus foliosum, variant Zoom; Q9FNS9: subspecies Cichorium intybus foliosum, variant Zoom); Cichorium intybus [Kusch 2009b]
- 1-feh IIa (Q93X60), Q9FNS9, 1-FEH-I (V9LTH3) (1-feh IIa (Q93X60): isozyme FEHIIa; isozyme 1-FEHIIa or FEHIIa; Q9FNS9: isozyme FEHI; isozyme 1-FEHI or FEHI; 1-FEH-I (V9LTH3): isozyme FEHIIb; isozyme 1-FEHIIb or FEHIIb); Cichorium intybus [Maroufi 2012]
- 1-feh IIb (Q93X59), 1-feh IIa (Q93X60), Q9FNS9; Cichorium intybus [Zhan 2018]
- 1-feh IIb (Q93X59), 1-feh IIa (Q93X60), Q9FNS9 (1-feh IIb (Q93X59): var. Zoom; 1-feh IIa (Q93X60): var. Zoom; Q9FNS9: var. Zoom); Cichorium intybus [Wei 2017]
- 1-FEHa (D2IGW7) (a cold tolerant, graminean decaploid species from the Patagonian region of Argentina, gene Bp1-FEHa); Bromus pictus [Del Viso 2009]
- 1-FEHa (Q108T5) (genotype Aberchoice); Lolium perenne [Gasperl 2015]
- 1-FEHw1 (Q84PN8) (isozyme fructan 1-exohydrolase w1, encoded by gene 1-FEHw1; different cultivars); Triticum aestivum [Meguro-Maoka 2016]
- 1-FEHw1 (Q84PN8) (isozyme fructan 1-exohydrolase w1, encoded by gene 1-FEHw1; doubled haploid lines DH 307 and DH 338 selected from a population of 225 lines derived from a var. Westonia/Kauz cross); Triticum aestivum [Zhang 2015]
- Q64GB3 (L. var. Bravo); Lolium perenne [Lothier 2007]

Natural substrates and products:
- Agave tequilana fructans are a polydisperse mixture of long degree of polymerization (DP) polymers and fructooligosaccharides (FOSs) with both b(2-1) and b(2-6) linkages. This mixture also contains highly branched agavins and graminans, and agavins are the most abundant of all. Agave tequilana fructans exhibit fluctuation of their total reducing sugar content and DP according to the plant age; Agave tequilana [Mellado-Mojica 2017]
- Bp1-FEHa is a fructan exohydrolase with predominant activity towards beta-2,1-linkages; Bromus pictus [Del Viso 2009]
- high expression level in conditions of active fructan synthesis, low expression level when fructan contents are low. The enzyme might play a role as a beta-(2,1) trimming enzyme acting during fructan synthesis in concert with fructan synthesis enzymes; Lolium perenne [Lothier 2007]
- hydrolytic cleavage of terminal fructosyl residues off inulin; Cichorium intybus, Vernonia herbacea [Le Roy 2008, Portes 2008]
- isoenzyme 1-FEH w2 might play a role as a beta-(2,1)-trimmer throughout the period of active graminan biosynthesis; Triticum aestivum [Van Den Ende 2003]
- isoform 1-FEH II is expressed when young chicory plants are defoliated, suggesting that this enzyme can be induced at any developmental stage when large energy supplies are necessary; Cichorium intybus [Van den Ende 2001]
- isozyme Wfh-sm3m hydrolyzes beta-(2,6)-linkages of fructans (6-kestotriose) more efficiently than beta-(2,1)-linkages of fructans (1-kestotriose and 1,1-kestotetraose). On the other hand, Wfh-sm3m cannot hydrolyze long-chain fructans such as inulin and bacterial levan; Triticum aestivum [Kawakami 2012]
- the enzyme is involved in fructan breakdown; Cichorium intybus [Verhaest 2004]
- the enzyme is involved in fructan degradation; Cichorium intybus [Verhaest 2005]
- fructan + H2O -> D-fructose + ? (Agave tequilana fructans); Agave tequilana [Mellado-Mojica 2017]
- inulin + H2O -> D-fructose + ?; Cichorium intybus [Kusch 2009b]
- wheat graminan + H2O -> ?; Triticum aestivum [Kawakami 2012]

Substrates and products:
- a set of fructan 1-exohydrolase proteins acts in two different ways during fructan mobilization: (1) by hydrolyzing fructo-oligosaccharides and -polysaccharides in sprouting plants (naturally or induced) for carbon supply and (2) by hydrolyzing preferably fructo-polysaccharides under low temperature to maintain the oligosaccharide pool for plant cold acclimation; Vernonia herbacea [Asega 2011]
- hydrolysis of Jerusalem artichoke tuber by immobilized isozyme Ci1-FEH IIa and analysis of carbohydrate profile. The fructan in the tuber is rapidly degraded to fructose by immobilized recombinant Ci1-FEH IIa. Substrate specificity, overview. No activity with sucrose and levan. Isozyme Ci1-FEH IIa has much higher activity than all other investigated FEH isozymes from Cichorium intybus and Helianthus tuberosus; Cichorium intybus [Zhan 2018]
- hydrolysis of terminal, non-reducing 2,1-linked beta-D-fructofuranose residues in fructans; Agave tequilana [Mellado-Mojica 2017]
- low activity against 6-kestotriose and levan. No hydrolase activity can be detected towards sucrose; Lolium perenne [Lothier 2007]
- substrate specificity, overview. No activity with sucrose and levan; Cichorium intybus [Zhan 2018]
- substrate specificity, overview. No activity with sucrose and levan. Isozyme Ci1-FEH I shows quite low activity compared to other FEH isozymes analyzed from Cichorium intybus and Helianthus; Cichorium intybus [Zhan 2018]
- the enzyme hydrolyzes terminal beta-(2-1)-fructosylfructose-linkages in linear and branched fructan oligomers. beta-(2-6)-linkages are hardly hydrolyzed; Helianthus tuberosus [Marx 1997]
- the enzyme hydrolyzes the beta(2-1) linkage in inulin, 1-kestose and 1,1-nystose at rates at least 5fold faster than the beta(2-6) linkages in levan oligosaccharides and levanbiose; Cichorium intybus [De Roover 1999]
- wheat graminan degradation by Wfh-sm3 recombinant protein Wfh-sm3m. The recombinant protein Wfh-sm3m preferentially degrades 6-kestotriose and possesses minor hydrolase activity to 1-kestotriose and 1,1-kestotetraose, poor activity with sucrose, and no activity with inulin and levan; Triticum aestivum [Kawakami 2012]
- 1,1,1-kestopentaose + H2O -> ?; Lolium rigidum, Helianthus tuberosus [Bonnett 1995, Marx 1997]
- 1,1,1-kestopentaose + H2O -> D-fructose + ?; Cichorium intybus [Kusch 2009b]
- 1,1,1-kestopentaose + H2O -> D-fructose + ? (1.2 mM in 50 mM Na-acetate buffer, pH 5.2, 0.02% Na-azide, 60 min, 30°C); Cichorium intybus [Kusch 2009a]
- 1,1-kestotetraose + H2O -> ?; Helianthus tuberosus, Lolium perenne, Triticum aestivum [Marx 1997, Lothier 2007, Kawakami 2012]
- 1,1-kestotetraose + H2O -> ? (85% of the activity with 6G,1-kestotetraose); Hordeum vulgare [Henson 1998]
- 1,1-nystose + H2O -> ?; Cichorium intybus [De Roover 1999]
- 1,1-nystose + H2O -> ? (72% of the activity with 1-kestose, isoenzyme 1-FEH w1); Triticum aestivum [Van Den Ende 2003]
- 1,1-nystose + H2O -> ? (83% of the activity with 1-kestose, isoenzyme 1-FEH w2); Triticum aestivum [Van Den Ende 2003]
- 1-kestose + H2O -> ?; Cichorium intybus, Triticum aestivum [De Roover 1999, Van Den Ende 2003, Le Roy 2008]
- 1-kestose + H2O -> beta-D-fructose + sucrose; Cichorium intybus [Zhan 2018]
- 1-kestose + H2O -> beta-D-fructose + sucrose (best substrate); Cichorium intybus [Zhan 2018]
- 1-kestose + H2O -> D-fructose + sucrose (from Vernonia herbacea and Vernonia discolor, but levans from Gomphrena macrocephala and Phleum pratense are poorly hydrolyzed, hydrolytic cleavage of terminal fructosyl residues off inulin, sucrose is not hydrolyzed); Vernonia herbacea [Asega 2008]
- 1-kestotriose + H2O -> ?; Triticum aestivum [Kawakami 2012]
- 1-kestotriose + H2O -> ? (1-FEHa is a fructan exohydrolase with predominant activity towards beta-(2-1) linkages); Bromus pictus [Del Viso 2009]
- 1-kestotriose + H2O -> ? (58% of the activity with 1,1-kestotetraose); Lolium perenne [Lothier 2007]
- 1-kestotriose + H2O -> ? (88% of the activity with 6G,1-kestotetraose); Hordeum vulgare [Henson 1998]
- 1G-kestotetraose + H2O -> ? (96% of the activity with 6G,1-kestotetraose); Hordeum vulgare [Henson 1998]
- 6-kestose + H2O -> ? (0.7% of the activity with 1-kestose, isoenzyme 1-FEH w1); Triticum aestivum [Van Den Ende 2003]
- 6-kestose + H2O -> ? (1% of the activity with 1-kestose, isoenzyme 1-FEH w2); Triticum aestivum [Van Den Ende 2003]
- 6-kestotriose + H2O -> ?; Triticum aestivum [Kawakami 2012]
- 6-kestotriose + H2O -> ? (lower activity compared to 1-kestotriose); Bromus pictus [Del Viso 2009]
- 6G,1-kestotetraose + H2O -> ?; Hordeum vulgare [Henson 1998]
- 6G,6-kestotetraose + H2O -> ? (4% of the activity with 6G,1-kestotetraose); Hordeum vulgare [Henson 1998]
- 6G-kestotetraose + H2O -> ?; Hordeum vulgare [Henson 1998]
- 6G-kestotriose + H2O -> ? (5% of the activity with 6G,1-kestotetraose); Hordeum vulgare [Henson 1998]
- fructofuranosylnystose + H2O -> ?; Cichorium intybus [Zhan 2018]
- fructofuranosylnystose + H2O -> ? (best substrate); Cichorium intybus [Zhan 2018]
- fructofuranosylnystose + H2O -> ? (high activity); Cichorium intybus [Zhan 2018]
- inulin + H2O -> ? (22% of the activity with 1-kestose, isoenzyme 1-FEH w2); Triticum aestivum [Van Den Ende 2003]
- inulin + H2O -> ? (24 of the activity with 1,1-kestotetraose); Lolium perenne [Lothier 2007]
- inulin + H2O -> ? (39% of the activity with 1-kestose, isoenzyme 1-FEH w1); Triticum aestivum [Van Den Ende 2003]
- inulin + H2O -> ? (best substrate); Cichorium intybus [Zhan 2018]
- inulin + H2O -> ? (high activity); Cichorium intybus [Zhan 2018]
- inulin + H2O -> D-fructose + ?; Agave tequilana [Mellado-Mojica 2017]
- inulin + H2O -> D-fructose + ? (5% inulin from Vernonia herbacea and Vernonia discolor, but levans from Gomphrena macrocephala and Phleum pratense are poorly hydrolyzed, hydrolytic cleavage of terminal fructosyl residues off inulin, sucrose is not hydrolyzed); Vernonia herbacea [Asega 2008]
- inulin + H2O -> fructose + ?; Cichorium intybus [De Roover 1999, Verhaest 2005]
- inulin + H2O -> fructose + ? (multichain mechanism); Helianthus tuberosus [Marx 1997]
- inulin + H2O -> fructose + fructo-oligosaccharide + fructo-polysaccharide (5% inulin from Helianthus tuberosus, McIlvaine buffer, pH 4.5, 30°C, 4 h); Vernonia herbacea [Portes 2008]
- inulin + H2O -> fructose + fructo-oligosaccharide + fructo-polysaccharide (5% inulin from chicory, 30 degrees Celsius); Cichorium intybus [Le Roy 2008]
- levan + H2O -> ? (3% of the activity with 1-kestose, isoenzyme 1-FEH w2); Triticum aestivum [Van Den Ende 2003]
- levan + H2O -> ? (4% of the activity with 1-kestose, isoenzyme 1-FEH w1); Triticum aestivum [Van Den Ende 2003]
- neokestose + H2O -> ? (3% of the activity with 1-kestose, isoenzyme 1-FEH w2); Triticum aestivum [Van Den Ende 2003]
- neokestose + H2O -> ? (4% of the activity with 1-kestose, isoenzyme 1-FEH w1); Triticum aestivum [Van Den Ende 2003]
- nystose + H2O -> ?; Cichorium intybus [Zhan 2018]
- nystose + H2O -> ? (best substrate); Cichorium intybus [Zhan 2018]
- nystose + H2O -> ? (high activity); Cichorium intybus [Zhan 2018]
- sucrose + H2O -> D-fructose + D-glucose; Cichorium intybus [Le Roy 2008]
- sucrose + H2O -> D-fructose + D-glucose (3% of the activity with 6G,1-kestotetraose); Hordeum vulgare [Henson 1998]

Metals and ions:
- Mg2+ (activates); Lolium perenne [Gasperl 2015]

Inhibitors (-):
- about 50% decreased enzyme activity in the first leaf section after 7 days of cold treatment, fructan accumulation profile along with cold treatment, overview; Bromus pictus [Del Viso 2009]
- proteinaceous inhibitors of acid invertases (structurally related to fructan 1-exohydrolase) do not inhibit fructan 1-exohydrolase; Cichorium intybus [Kusch 2009a]
- CaCl2 (1 mM, partial); Cichorium intybus [De Roover 1999]
- Na-EDTA (1 mM, partial); Cichorium intybus [De Roover 1999]
- sucrose; Lolium rigidum, Lolium perenne [Bonnett 1995, Lothier 2007]
- sucrose (inhibition by sucrose is a mechanism for controlling fructan degradation in plants); Helianthus tuberosus [Marx 1997]
- sucrose (inhibitor for wild-type 1-FEH IIa, weak hydrolysation product in S101L mutant); Cichorium intybus [Le Roy 2008]
- sucrose (mixed-type inhibitor); Hordeum vulgare [Henson 1998]
- sucrose (range 0.5-10 mM, 1 mM inhibits 1-FEH by 8%, 5 mM by about 50%, 10 mM by 81%); Vernonia herbacea [Asega 2008]
- sucrose (strong); Cichorium intybus [De Roover 1999]

Ki:
- 2.8 mM for sucrose; Lolium perenne [Lothier 2007]
- 5.9 mM for sucrose; Cichorium intybus [De Roover 1999]

KM:
- 12 mM for 1,1,1-kestopentaose; Helianthus tuberosus [Marx 1997]
- 58 mM for 1-kestose; Cichorium intybus [De Roover 1999]
- 64 mM for 1,1-nystose; Cichorium intybus [De Roover 1999]
- 7 mM for 1-kestose (isoenzyme1-FeH w1); Triticum aestivum [Van Den Ende 2003]
- 7 mM for 1-kestose (isoenzyme1-FeH w2); Triticum aestivum [Van Den Ende 2003]
- 8.3 mM for 1,1-kestotetraose; Helianthus tuberosus [Marx 1997]

kcat:
- for 1-kestose (5 mM substrate: wild-type enzyme about 23 mol fructose/mol enzyme, mutant about 8 mol fructose/mol enzyme); Cichorium intybus [Le Roy 2008]
- for inulin (5 mM substrate: wild-type 1-FEH IIa 10 mol fructose/mol enzyme, S101L mutant about 2 mol fructose/mol enzyme); Cichorium intybus [Le Roy 2008]
- for sucrose (5 mM substrate: about zero activity in both enzyme variants, only at higher substrate concentrations (500-1000 mM) strongly raised activity: 10 mol fructose/mol enzyme); Cichorium intybus [Le Roy 2008]

Specific activity:
- activity increase gradually from 1% up to 8% inulin, however solubility above 5% incomplete; Vernonia herbacea [Asega 2008]
- highest activities in proximal rhizophores, increased in low temperature and excised plants, and low temperature + excised plants, overall highest activities in low temperature + excised plant rhizophores, overall high fructan content in all treatments, higher fructo-oligosaccharide/fructo-polysaccharide ratios in low temperature treatments, chain size lowest in distal region; Vernonia herbacea [Portes 2008]
- 0.0122 µmol/min/mg (of 1-FEH I with 0.0083 micomol/min/mg background activity in Nicotiana benthamiana leaves); Cichorium intybus [Kusch 2009a]
- 0.0205 µmol/min/mg (of 1-FEH IIa with 0.0083 micomol/min/mg background activity in Nicotiana benthamiana leaves); Cichorium intybus [Kusch 2009a]
- 12.2 µmol/min/mg (isoenzyme 1-FEH w2); Triticum aestivum [Van Den Ende 2003]
- 14.6 µmol/min/mg (isoenzyme 1-FEH w1); Triticum aestivum [Van Den Ende 2003]

Function:
- evolution (phylogenetic analysis of deduced amino acid sequences of plant fructan metabolism genes); Cichorium intybus [Zhan 2018]
- evolution (the enzyme belongs to the glycoside hydrolase family 32, GH32); Triticum aestivum [Meguro-Maoka 2016]
- metabolism (in chicory hairy root cultures, transcription factor CiMYB5 displays co-expression with its target genes in response to different abiotic stress and phytohormone treatments, whereas correlations with CiMYB3 expression are less consistent. Oligofructan levels indicate that the metabolic response, while depending on the balance of the relative expression levels of fructan exohydrolases and fructosyltransferases, can be also affected by differential subcellular localization of different FEH isoforms. In chicory hairy root cultures CiMYB5 and CiMYB3 act as positive regulators of the fructan degradation pathway); Cichorium intybus [Wei 2017]
- metabolism (model for fructan and primary carbohydrate metabolism in sink cells of perennial ryegrass, overview); Lolium perenne [Gasperl 2015]
- metabolism (proposed model for the biosynthesis of fructooligosaccharides (FOSs) in Agave tequilana Weber Blue variety, overview); Agave tequilana [Mellado-Mojica 2017]
- metabolism (regulation of the expression of FEH genes is a crucial factor for overwintering ability of fructan-accumulating cereals and grasses. The coordinated expression of FEH genes in wheat is related to the regulation of water-soluble carbohydrate accumulation from autumn to early winter and fructan consumption under snow cover as well as energy supply. Wheat FEHs also play an important role in the varietal difference in freezing tolerance and snow mold resistance. Cooperative expression of 6-FEH and 1-FEH genes might be related to the seasonal changes and varietal difference in mono- and disaccharide contents); Triticum aestivum [Meguro-Maoka 2016]
- metabolism (snow molds consume carbon sources contained in the inoculated wheat tissues but cannot effectively use wheat polysaccharide including fructans compared with mono- and disaccharides. Therefore, in snow mold inoculated wheat tissues, fructans are rapidly degraded, mainly by wheat enzymes, FEHs, to maintain necessary levels of mono- and disaccharides for metabolic demands under snow cover); Triticum aestivum [Kawakami 2012]
- physiological function (1-FEH activities are higher in all DH 338 stem segments under drought, as compared to irrigated plants after 10 days after anthesis (DAA), although in the sheath the difference disappears during the later stages. Under drought, 1-FEH activity tends to increase in the peduncle and the penultimate internode after 14 DAA, while it remains similar between treatments in the lower parts and sheath in DH 307. The combined 1-FEH and 6-FEH activities are particularly important during the later stages in drought treated DH 338. FEH dynamics under drought may play a more essential role in var. DH 307 than in var. DH 338); Triticum aestivum [Zhang 2015]
- physiological function (fructan 1-exohydrolase enzymes are involved in inulin degradation in the roots of chicory. Higher enzyme expression in cold temperatures can decrease the quality and the quantity of the inulin); Cichorium intybus [Maroufi 2012]
- physiological function (fructan exohydrolase, FEH, gene plays a key role in fructan metabolism associated with wintering ability, especially for snow mold resistance. Gene 1-FEH w1 is thought to code a trimming enzyme); Triticum aestivum [Meguro-Maoka 2016]
- physiological function (fructan metabolism in Agave tequilana exhibits changes in fructan content, type, degree of polymerization (DP), and molecular structure, overview. Analysis of the specific activities of involved vacuolar fructan active enzymes (FAZY) in Agave tequilana plants of different age and the biosynthesis of fructooligosaccharides (FOSs). Fructan hydrolysis is carried out by FEH enzymes, that remove terminal fructosyl units from fructan chains, to fulfill a diverse set of functions in the plant, such as energy supply during plant growth, maintenance of the osmotic pressure in the vacuoles, and modulation of the oligofructans amounts under oxidative stress and freezing tolerance); Agave tequilana [Mellado-Mojica 2017]
- physiological function (fructans are polymers of fructose and one of the main constituents of water-soluble carbohydrates in forage grasses and cereal crops of temperate climates. Fructans are involved in cold and drought resistance, regrowth following defoliation and early spring growth, seed filling, they have beneficial effects on human health and are used for industrial processes. Fructan metabolism is under the control of both synthesis by fructosyltransferases (FTs)and breakdown through fructan exohydrolases (FEHs). The accumulation of fructans can be triggered by high sucrose levels and abiotic stress conditions such as drought and cold stress. The activities of enzymes involved in fructan synthesis and breakdown, the expression levels for the corresponding genes and levels for water-soluble carbohydrates are determined following pulse treatments with abscisic acid (ABA), auxin (AUX), ethylene (ET), gibberellic acid (GA), or kinetin (KIN)); Lolium perenne [Gasperl 2015]
- physiological function (in hairy root cultures with induced fructan accumulation, co-expression of transcription factor CiMYB5 and FEH genes is correlated with changes in oligofructan profiles upon stress and hormone treatments); Cichorium intybus [Wei 2017]

Expression:
- expression of FEHs following phytohormone treatments, overview. Expression levels of the enzymes involved in fructan breakdown, are determined following pulse treatments with abscisic acid (ABA), auxin (AUX), ethylene (ET), gibberellic acid (GA), or kinetin (KIN) reveals a minor is effect evident for 1-FEH activity with an increased activity in response to KIN and a decrease by GA. LpFEH expression levels are increased 48 h following ET treatment, but this increase is significant only for Lp6-FEH; Lolium perenne [Gasperl 2015]
- several R2R3-MYB transcriptional regulators are analysed for their possible involvement in 1-FEH regulation via transient transactivation of 1-FEH target promoters and for in vivo co-expression with target genes under different stress and hormone treatments, overview; Cichorium intybus [Wei 2017]
- the profile of water-soluble carbohydrate accumulation and loss is negatively correlated with the mRNA concentration of 1-FEH, especially 1-FEH w3 (1-FEH-6B); Triticum aestivum [Zhang 2009]
- down-regulated (expression of 1-FEH1 is reduced by zeatin); Cichorium intybus [Wei 2017]
- down-regulated (expression of 1-FEH2a is reduced by zeatin); Cichorium intybus [Wei 2017]
- down-regulated (expression of 1-FEH2b is reduced by zeatin); Cichorium intybus [Wei 2017]
- up-regulated (CiMYB3 and CiMYB5 selectively enhance promoter activities of 1-FEH1, 1-FEH2a, and 1-FEH2b genes, without affecting promoter activities of fructosyltransferase genes. Both factors recognize the MYB-core motifs (C/TNGTTA/G) that are abundantly present in 1-FEH promoters. In chicory hairy root cultures CiMYB5 and CiMYB3 act as positive regulators of the fructan degradation pathway. Expression of 1-FEH1 is potently induced by abscisic acid, iodoacetic acid, and jasmonic acid. Cold exposure caused a substantial upregulation of transcript levels of 1-FEH1 across different plant organs); Cichorium intybus [Wei 2017]
- up-regulated (CiMYB3 and CiMYB5 selectively enhance promoter activities of 1-FEH1, 1-FEH2a, and 1-FEH2b genes, without affecting promoter activities of fructosyltransferase genes. Both factors recognize the MYB-core motifs (C/TNGTTA/G) that are abundantly present in 1-FEH promoters. In chicory hairy root cultures CiMYB5 and CiMYB3 act as positive regulators of the fructan degradation pathway. Expression of 1-FEH2a is slightly induced by abscisic acid and iodoacetic acid, and more potently induced by jasmonic acid. Cold exposure causes a substantial upregulation of transcript levels of 1-FEH1 across different plant organs); Cichorium intybus [Wei 2017]
- up-regulated (CiMYB3 and CiMYB5 selectively enhance promoter activities of 1-FEH1, 1-FEH2a, and 1-FEH2b genes, without affecting promoter activities of fructosyltransferase genes. Both factors recognize the MYB-core motifs (C/TNGTTA/G) that are abundantly present in 1-FEH promoters. In chicory hairy root cultures CiMYB5 and CiMYB3 act as positive regulators of the fructan degradation pathway. Expression of 1-FEH2b is slightly induced by abscisic acid and iodoacetic acid, and more potently induced by jasmonic acid. Cold exposure causes a substantial upregulation of transcript levels of 1-FEH1 across different plant organs); Cichorium intybus [Wei 2017]
- up-regulated (expression of isozyme 1-FEH I is induced by cold stress (12 h at 4°C)); Cichorium intybus [Kusch 2009b]
- up-regulated (expression of isozyme 1-FEH IIa is induced by cold stress (12 h at 4°C)); Cichorium intybus [Kusch 2009b]
- up-regulated (storage at low temperature (5°C) enhances enzyme gene expression and activity); Vernonia herbacea [Asega 2011]

References:
[Henson 1998] Henson, C.A.; Livingston III, D.P. Characterization of a fructan exohydrolase purified from barley stems that hydrolyzes multiple fructofuranosidic linkages (1998), Plant Physiol. Biochem., 36, 715-720.
[De Roover 1999] De Roover, J.; Van Laere, A.; De Winter, M.; Timmermanns, J.W.; Van den Ende, W. Purification and properties of a second fructan exohydrolase from the roots of Chicorium intybus (1999), Physiol. Plant., 106, 28-34.
[Verhaest 2004] Verhaest, M.; Van den Ende, W.; Yoshida, M.; Le Roy, K.; Peeraer, Y.; Sansen, S.; De Ranter, C.J.; Van Laere, A.; Rabijns, A. Crystallization and preliminary X-ray diffraction study of fructan 1-exohydrolase IIa from Cichorium intybus (2004), Acta Crystallogr. Sect. D, 60, 553-554.
[Van den Ende 2001] Van den Ende, W.; Michiels, A.; Van Wonterghem, D.; Clerens, S.P.; De Roover, J.; Van Laere, A.J. Defoliation induces fructan 1-exohydrolase II in witloof chicory roots. Cloning and purification of two isoforms, fructan 1-exohydrolase IIa and fructan 1-exohydrolase IIb. Mass fingerprint of the fructan 1-exohydrolase II enzymes (2001), Plant Physiol., 126, 1186-1195.
[Van Den Ende 2003] Van Den Ende, W.; Clerens, S.; Vergauwen, R.; Van Riet, L.; Van Laere, A.; Yoshida, M.; Kawakami, A. Fructan 1-exohydrolases. beta-(2,1)-trimmers during graminan biosynthesis in stems of wheat? Purification, characterization, mass mapping, and cloning of two fructan 1-exohydrolase isoforms (2003), Plant Physiol., 131, 621-631.
[Bonnett 1995] Bonnett, G.D.; Simpson, R.J. Fructan exohydrolase activities from Lolium rigidum that hydrolyze ??2, 1? and ??2, 6?glycosidic linkages at different rates (1995), New Phytol., 131, 199-209.
[Marx 1997] Marx, S.P.; Nosberger, J.; Frehner, M. Seasonal variation of fructan-beta-fructosidase (FEH) activity and characterization of a beta-(2-1)-linkage specific FEH from tubers of Jerusalem artichoke (Helianthus tuberosus) (1997), New Phytol., 135, 267-277.
[Verhaest 2005] Verhaest, M.; Ende, W.V.; Roy, K.L.; De Ranter, C.J.; Laere, A.V.; Rabijns, A. X-ray diffraction structure of a plant glycosyl hydrolase family 32 protein: fructan 1-exohydrolase IIa of Cichorium intybus (2005), Plant J., 41, 400-411.
[Benkeblia 2005] Benkeblia, N.; Ueno, K.; Onodera, S.; Shiomi, N. Variation of fructooligosaccharides and their metabolizing enzymes in onion bulb (Allium cepa L. cv. Tenshin) during long-term storage (2005), J. Food Sci., 70, S208-S214.
[Lothier 2007] Lothier, J.; Lasseur, B.; Le Roy, K.; Van Laere, A.; Prudhomme, M.P.; Barre, P.; Van den Ende, W.; Morvan-Bertrand, A. Cloning, gene mapping, and functional analysis of a fructan 1-exohydrolase (1-FEH) from Lolium perenne implicated in fructan synthesis rather than in fructan mobilization (2007), J. Exp. Bot., 58, 1969-1983.
[Le Roy 2008] Le Roy, K.; Lammens, W.; Van Laere, A.; Van den Ende, W. Influencing the binding configuration of sucrose in the active sites of chicory fructan 1-exohydrolase and sugar beet fructan 6-exohydrolase (2008), New Phytol., 178, 572-580.
[Portes 2008] Portes, M.T.; Figueiredo-Ribeiro, R.d.e..C.; de Carvalho, M.A. Low temperature and defoliation affect fructan-metabolizing enzymes in different regions of the rhizophores of Vernonia herbacea (2008), J. Plant Physiol., 165, 1572-1581.
[Kusch 2009a] Kusch, U.; Harms, K.; Rausch, T.; Greiner, S. Inhibitors of plant invertases do not affect the structurally related enzymes of fructan metabolism (2009), New Phytol., 181, 601-612.
[Asega 2008] Asega, A.F.; do Nascimento, J.R.; Schroeven, L.; Van den Ende, W.; Carvalho, M.A. Cloning, characterization and functional analysis of a 1-FEH cDNA from Vernonia herbacea (Vell.) Rusby (2008), Plant Cell Physiol., 49, 1185-1195.
[Zhang 2009] Zhang, J.; Dell, B.; Conocono, E.; Waters, I.; Setter, T.; Appels, R. Water deficits in wheat: Fructan exohydrolase (1-FEH) mRNA expression and relationship to soluble carbohydrate concentrations in two varieties (2009), New Phytol., 181, 843-850.
[Kusch 2009b] Kusch, U.; Greiner, S.; Steininger, H.; Meyer, A.D.; Corbiere-Divialle, H.; Harms, K.; Rausch, T. Dissecting the regulation of fructan metabolism in chicory (Cichorium intybus) hairy roots (2009), New Phytol., 184, 127-140.
[Del Viso 2009] Del Viso, F.; Puebla, A.; Hopp, H.; Heinz, R. Cloning and functional characterization of a fructan 1-exohydrolase (1-FEH) in the cold tolerant Patagonian species Bromus pictus (2009), Planta, 231, 13-25.
[Asega 2011] Asega, A.F.; do Nascimento, J.R.; Carvalho, M.A. Increased expression of fructan 1-exohydrolase in rhizophores of Vernonia herbacea during sprouting and exposure to low temperature (2011), J. Plant Physiol., 168, 558-565.
[Kawakami 2012] Kawakami, A.; Yoshida, M. Graminan breakdown by fructan exohydrolase induced in winter wheat inoculated with snow mold (2012), J. Plant Physiol., 169, 294-302.
[Maroufi 2012] Maroufi, A.; Van Bockstaele, E.; De Loose, M. Differential expression of fructan 1-exohydrolase genes involved in inulin biodegradation in chicory (Cichorium intybus) cultivars (2012), Aust. J. Crop Sci., 6, 1362-1368.
[Gasperl 2015] Gasperl, A.; Morvan-Bertrand, A.; Prudhomme, M.P.; van der Graaff, E.; Roitsch, T. Exogenous classic phytohormones have limited regulatory effects on fructan and primary carbohydrate metabolism in perennial ryegrass (Lolium perenne L.) (2015), Front. Plant Sci., 6, 1251 .
[Zhang 2015] Zhang, J.; Chen, W.; Dell, B.; Vergauwen, R.; Zhang, X.; Mayer, J.E.; Van den Ende, W. Wheat genotypic variation in dynamic fluxes of WSC components in different stem segments under drought during grain filling (2015), Front. Plant Sci., 6, 624 .
[Zhan 2018] Zhan, W.; Jin, L.; Jiao, J.; Zhang, X.; Zhang, Y.; Zhao, H.; Liang, M. Expression and purification of plant fructan exohydrolases and their potential applications in fructose production (2018), Int. J. Biol. Macromol., 108, 9-17 .
[Wei 2017] Wei, H.; Zhao, H.; Su, T.; Bausewein, A.; Greiner, S.; Harms, K.; Rausch, T. Chicory R2R3-MYB transcription factors CiMYB5 and CiMYB3 regulate fructan 1-exohydrolase expression in response to abiotic stress and hormonal cues (2017), J. Exp. Bot., 68, 4323-4338 .
[Meguro-Maoka 2016] Meguro-Maoka, A.; Yoshida, M. Analysis of seasonal expression levels of wheat fructan exohydrolase (FEH) genes regulating fructan metabolism involved in wintering ability (2016), J. Plant Physiol., 191, 54-62 .
[Mellado-Mojica 2017] Mellado-Mojica, E.; Gonzalez de la Vara, L.E.; Lopez, M.G. Fructan active enzymes (FAZY) activities and biosynthesis of fructooligosaccharides in the vacuoles of Agave tequilana c variety plants of different age (2017), Planta, 245, 265-281 .